Regulon: EutR regulon
Organism: Verminephrobacter eiseniae EF01-2
Source: RegPrecise 3
Regulator type: Transcription factor
Size: 10 genes in 3 operons
Method: comparative genomics reconstruction; positions are relative to the first gene's start codon
Biological process: Ectoine utilization
Regulator family: GntR/MocR
Regulator locus tag: Veis_2152
Regulog: EutR - Comamonadaceae

Regulated operons:
Operon eutB-eutC-eutD-eutE-doeX
  Site: CGTGTCCTAGGACAAT at -72 (score 4.9)
  eutB (Veis_2151): ectoine utilization protein, threonine dehydratase (EC 4.3.1.19)
  eutC (Veis_2150): ectoine utilization protein EutC
  eutD (Veis_2149): ectoine utilization protein EutD, dipeptidase
  eutE (Veis_2148): ectoine utilization protein EutE, deacylase
  doeX (Veis_2147): Transcriptional regulator, AsnC family
Operon eutR
  Site: ATTGGACTAGGACAAT at -62 (score 5.5)
  eutR (Veis_2152): Transcriptional regulator of ectoine utilization, GntR family
Operon ehuB-ehuC-ehuD-ehuA
  Site: ATTGTCCTAGTCCAAT at -115 (score 5.5)
  ehuB (Veis_2153): ectoine/hydroxyectoine ABC transporter, solute-binding protein
  ehuC (Veis_2154): ectoine/hydroxyectoine ABC transporter, permease protein EhuC
  ehuD (Veis_2155): ectoine/hydroxyectoine ABC transporter, permease protein EhuD
  ehuA (Veis_2156): ectoine/hydroxyectoine ABC transporter, ATP-binding protein
